MNXR162852: Triacylglycerol acylhydrolase (14:0/20:4(5Z,8Z,11Z,14Z)/16:1(9Z))

Reaction: 1,2-Diacyl-sn-glycerol(14:0/20:4(5Z,8Z,11Z,14Z)) (MNXM1091507) + (9Z)-hexadecenoate (MNXM1107900) = Triacylglycerol (14:0/20:4(5Z,8Z,11Z,14Z)/16:1(9Z)) (MNXM1094161) + H2O (WATER)
Not balanced or not checked.
Compounds:
- 1,2-Diacyl-sn-glycerol(14:0/20:4(5Z,8Z,11Z,14Z)) (MNXM1091507; biggM:12dgr140204n6)
- (9Z)-hexadecenoate (MNXM1107900; chebi:32372), C16H29O2, charge -1, SMILES CCCCCC/C=C\CCCCCCCC(=O)[O-]
- Triacylglycerol (14:0/20:4(5Z,8Z,11Z,14Z)/16:1(9Z)) (MNXM1094161; biggM:tag140204n61619Z)
- H2O (WATER; mnx:WATER), H2O, charge 0, SMILES [H]O[H]

The same reaction in each source database:
- BiGG TAGAH_MYRS_ARA_HDE_c (Triacylglycerol acylhydrolase (14:0/20:4(5Z,8Z,11Z,14Z)/16:1(9Z))): H+ + Hexadecenoate (n-C16:1) + 1,2-Diacyl-sn-glycerol(14:0/20:4(5Z,8Z,11Z,14Z)) = H2O H2O + Triacylglycerol (14:0/20:4(5Z,8Z,11Z,14Z)/16:1(9Z))
